Organism: Prosthecochloris aestuarii (strain DSM 271 / SK 413)

Member: Light-independent protochlorophyllide reductase subunit B, gene bchB (Paes_2028), UniProt B4S592, EC 1.3.7.7
  chlorophyllide a + oxidized 2[4Fe-4S]-[ferredoxin] + 2 ADP + 2 phosphate = protochlorophyllide a + reduced 2[4Fe-4S]-[ferredoxin] + 2 ATP + 2 H2O [RHEA:28202]
  Cofactors: [4Fe-4S] cluster
  Evidence for the pathway: by sequence model
Member: Light-independent protochlorophyllide reductase iron-sulfur ATP-binding protein, gene bchL (Paes_2027), UniProt B4S591, EC 1.3.7.7
  chlorophyllide a + oxidized 2[4Fe-4S]-[ferredoxin] + 2 ADP + 2 phosphate = protochlorophyllide a + reduced 2[4Fe-4S]-[ferredoxin] + 2 ATP + 2 H2O [RHEA:28202]
  Cofactors: [4Fe-4S] cluster
  Function: Component of the dark-operative protochlorophyllide reductase (DPOR) that uses Mg-ATP and reduced ferredoxin to reduce ring D of protochlorophyllide (Pchlide) to form chlorophyllide a (Chlide). This reaction is light-independent. The L component serves as a unique electron donor to the NB-component of the complex, and binds Mg-ATP.
  Evidence for the pathway: by sequence model

Pathway: bacteriochlorophyll biosynthesis (light-independent) (porphyrin-containing compound metabolism) in Prosthecochloris aestuarii (strain DSM 271 / SK 413).
